RHEA:88503: 2-propyl-4-[(1H-indol-3-yl)methyl]-4,5-dihydro-1,3-oxazol-5-one + O2 = (E)-propyltryptazolone + H2O2

Left side:
- 2-propyl-4-[(1H-indol-3-yl)methyl]-4,5-dihydro-1,3-oxazol-5-one [2-propyl‐4-[(1H‐indol-3-yl)methyl]‐4,5-dihydro‐1,3-oxazol‐5-one]: CHEBI:747701; formula C15H16N2O2, charge 0
- O2 [dioxygen]: CHEBI:15379; formula O2, charge 0; SMILES O=O
Right side:
- (E)-propyltryptazolone [(E)-proyltryptazolone]: CHEBI:747685; formula C15H14N2O2, charge 0
- H2O2 [hydrogen peroxide]: CHEBI:16240; formula H2O2, charge 0; SMILES OO
Status: approved, chemically balanced.
Specific form of: 2-alkyl-4-[(1H-indol-3-yl)methyl]-4,5-dihydro-1,3-oxazol-5-one + O2 = an (E)-alkyltryptazolone + H2O2 (RHEA:88259)

Literature: PMID:41429352
